Reaction class: C1b-C2b:*-*:C1b+C6a-C2b+C6a; C1b-C2b:*-*:C1b+C8y-C2b+C8y
KEGG reaction class RC00669 (atom-type changes at the reaction centre, the different atoms and the matched atoms)

Substrate-product pairs:
  trans-Cinnamate / Phenylpropanoate
  Urocanate / Dihydrourocanate
  4-Coumarate / Phloretate
  3-(2-Hydroxyphenyl)propanoate / trans-2-Hydroxycinnamate
  3-Indoleacrylate / 3-(1H-Indol-3-yl)propanoate
  Dihydro-heme d1 / Heme d1

Reactions:
  Phenylpropanoate + NAD+ <=> trans-Cinnamate + NADH + H+ (R02252)
  3-(2-Hydroxyphenyl)propanoate + NAD+ <=> trans-2-Hydroxycinnamate + NADH + H+ (R03709)
  Dihydrourocanate + Acceptor <=> Urocanate + Reduced acceptor (R10330)
  Phloretate + Electron-transferring flavoprotein <=> 4-Coumarate + Reduced electron-transferring flavoprotein (R12534)
  Phenylpropanoate + Electron-transferring flavoprotein <=> trans-Cinnamate + Reduced electron-transferring flavoprotein (R12535)
  3-(1H-Indol-3-yl)propanoate + Electron-transferring flavoprotein <=> 3-Indoleacrylate + Reduced electron-transferring flavoprotein (R12536)
  Dihydro-heme d1 + Acceptor <=> Heme d1 + Reduced acceptor (R12698)

Pathways:
  Histidine metabolism (rn00340)
  Phenylalanine metabolism (rn00360)
  Porphyrin metabolism (rn00860)
  Metabolic pathways (rn01100)
  Biosynthesis of secondary metabolites (rn01110)
  Microbial metabolism in diverse environments (rn01120)

Orthologs:
  2-enoate reductase [EC:1.3.1.31] (K10797)
  urocanate reductase [EC:1.3.99.33] (K17363)
  dihydro-heme d1 dehydrogenase (K24867)
